Vitamin B5 (pantothenate) biosynthesis in Acetobacter tropicalis
Subsystem of Ankrah2021 - Genome scale metabolic model of Drosophila gut microbe Acetobacter tropicalis (BioModels MODEL2002040004), a genome-scale metabolic model of Acetobacter tropicalis. It holds 5 reactions and 6 genes.

1. 3-methyl-2-oxobutanoate hydroxymethyltransferase (MOHMT), EC 2.1.2.11
   3-Methyl-2-oxobutanoate + H2O + 5,10-Methylenetetrahydrofolate => 2-Dehydropantoate + 5,6,7,8-Tetrahydrofolate  (cytoplasm)
   Genes: AtDm6_1333

2. 2-dehydropantoate 2-reductase (DPR), EC 1.1.1.169
   2-Dehydropantoate + H+ + NADPH => NADP+ + (R)-Pantoate  (cytoplasm)
   Genes: AtDm6_2446 or AtDm6_1957 or AtDm6_2063

3. Pantothenate synthase (PANTS), EC 6.3.2.1
   beta-Alanine + ATP + (R)-Pantoate => AMP + H+ + (R)-Pantothenate + Diphosphate  (cytoplasm)
   Genes: AtDm6_2101

4. Pantothenate kinase (PNTK), EC 2.7.1.33
   ATP + (R)-Pantothenate => D-4-Phosphopantothenate + ADP + H+  (cytoplasm)
   Genes: AtDm6_2304

5. Aspartate 1-decarboxylase (ASP1DC), EC 4.1.1.11, 4.1.1.15
   L-Aspartate + H+ => beta-Alanine + CO2  (cytoplasm)

Genes: AtDm6_1333, AtDm6_2446, AtDm6_1957, AtDm6_2063, AtDm6_2101, AtDm6_2304